Left side:
- (12R,13S)-epoxy-(9Z)-octadecenoate [(−)-vernolate]: CHEBI:194416; formula C18H31O3, charge -1; SMILES CCCCC[C@@H]1O[C@@H]1C/C=C\CCCCCCCC(=O)[O-]
- O2 [dioxygen]: CHEBI:15379; formula O2, charge 0; SMILES O=O
Right side:
- (12R,13S)-epoxy-(10R)-hydroperoxy-(8E)-octadecenoate [12R(13S)-epoxy-10R-hydroperoxy-(8E)-octadecenoate(1−)]: CHEBI:194417; formula C18H31O5, charge -1; SMILES CCCCC[C@@H]1O[C@@H]1C[C@H](/C=C/CCCCCCC(=O)[O-])OO
Reaction SMILES (left to right): CCCCC[C@@H]1O[C@@H]1C/C=C\CCCCCCCC(=O)[O-].O=O>>CCCCC[C@@H]1O[C@@H]1C[C@H](/C=C/CCCCCCC(=O)[O-])OO
Status: approved, chemically balanced.

Enzymes curated in Swiss-Prot (1 proteins, 1 organisms):
- Pyricularia oryzae (strain 70-15 / ATCC MYA-4617 / FGSC 8958) (Rice blast fungus) (Magnaporthe oryzae): MGG_10859, Bifunctional dioxygenase (DOX)-epoxy alcohol synthase (EAS) (G4N2X9; physiological direction left-to-right; experimental; PMID:25121983)

Literature: PMID:25121983

These participants make up RHEA:75683: (12R,13S)-epoxy-(9Z)-octadecenoate + O2 = (12R,13S)-epoxy-(10R)-hydroperoxy-(8E)-octadecenoate
